Organism: Homo sapiens
EC: 2.7.11.1
Location: Nucleus; Cytoplasm
General function: Involved in protein kinase activity
Specific function: Transient role during the earliest stages of myocardial cell differentiation and/or primitive chamber formation and may also be important for the earliest stages of skeletal muscle growth and/or differentiation. Potential role in G2/M cell cycle regulation. Inhibits CREB activity by phosphorylating and repressing the CREB-specific coactivators, CRTC1-3
Domains: Pkinase (PF00069)

Associated metabolites:
Magnesium

Gene Ontology:
Component: cytoplasm; intracellular part; cell part
Function: purine nucleoside binding; cation binding; protein serine/threonine kinase activity; protein kinase activity; metal ion binding; binding; catalytic activity; ion binding; transferase activity, transferring phosphorus-containing groups; nucleoside binding; adenyl nucleotide binding; adenyl ribonucleotide binding; atp binding; magnesium ion binding; kinase activity; transferase activity; protein binding
Process: metabolic process; phosphate metabolic process; phosphorylation; phosphorus metabolic process; signaling process; signal transmission; protein amino acid phosphorylation; signal transmission via phosphorylation event; intracellular protein kinase cascade; cellular metabolic process

References:
PMID 14702039, PMID 15489334, PMID 19369195, PMID 17525332, PMID 10830953, PMID 17344846, PMID 14976552, PMID 16306228

Protein: Serine/threonine-protein kinase SIK1 (gene SIK1, UniProt P57059, HMDBP01197, locus 21q22.3); also called SIK-1, Salt-inducible protein kinase 1, Serine/threonine-protein kinase SNF1-like kinase 1, Serine/threonine-protein kinase SNF1LK